Fatty acid biosynthesis in Mesorhizobium japonicum (strain LMG 29417 / CECT 9101 / MAFF 303099) (Mesorhizobium loti (strain MAFF 303099))

Class: Lipid metabolism

Member: Acyl carrier protein AcpP, gene acpP (msr7851), UniProt Q984T3
  Location: Cytoplasm
  Function: Carrier of the growing fatty acid chain in fatty acid biosynthesis.
  Evidence for the pathway: by sequence model
Member: 3-hydroxydecanoyl-[acyl-carrier-protein] dehydratase, gene fabA (mll5569), UniProt Q98BH8, EC 4.2.1.59, 5.3.3.14
  a (3R)-hydroxyacyl-[ACP] = a (2E)-enoyl-[ACP] + H2O [RHEA:13097]
  (3R)-hydroxydecanoyl-[ACP] = (2E)-decenoyl-[ACP] + H2O [RHEA:41860]
  (2E)-decenoyl-[ACP] = (3Z)-decenoyl-[ACP] [RHEA:23568]
  Location: Cytoplasm
  Function: Necessary for the introduction of cis unsaturation into fatty acids. Catalyzes the dehydration of (3R)-3-hydroxydecanoyl-ACP to E-(2)-decenoyl-ACP and then its isomerization to Z-(3)-decenoyl-ACP. Can catalyze the dehydratase reaction for beta-hydroxyacyl-ACPs with saturated chain lengths up to 16:0, being most active on intermediate chain length.
  Evidence for the pathway: by sequence model
Member: Beta-ketoacyl-[acyl-carrier-protein] synthase III, gene fabH (mlr8424), UniProt Q982Z8, EC 2.3.1.180
  malonyl-[ACP] + acetyl-CoA + H(+) = 3-oxobutanoyl-[ACP] + CO2 + CoA [RHEA:12080]
  Location: Cytoplasm
  Evidence for the pathway: by sequence model
